RHEA:30795: 2-oxoadipate + NAD(+) + CoA = glutaryl-CoA + CO2 + NADH

Left side:
- 2-oxoadipate [2-oxoadipate(2−)]: CHEBI:57499; formula C6H6O5, charge -2; SMILES O=C([O-])CCCC(=O)C(=O)[O-]
- NAD(+) [NAD(1−)]: CHEBI:57540; formula C21H26N7O14P2, charge -1; SMILES NC(=O)c1ccc[n+]([C@@H]2O[C@H](COP(=O)([O-])OP(=O)([O-])OC[C@H]3O[C@@H](n4cnc5c(N)ncnc54)[C@H](O)[C@@H]3O)[C@@H](O)[C@H]2O)c1
- CoA [coenzyme A(4−)]: CHEBI:57287; formula C21H32N7O16P3S, charge -4; SMILES CC(C)(COP(=O)([O-])OP(=O)([O-])OC[C@H]1O[C@@H](n2cnc3c(N)ncnc32)[C@H](O)[C@@H]1OP(=O)([O-])[O-])[C@@H](O)C(=O)NCCC(=O)NCCS
Right side:
- glutaryl-CoA [glutaryl-CoA(5−)]: CHEBI:57378; formula C26H37N7O19P3S, charge -5; SMILES CC(C)(COP(=O)([O-])OP(=O)([O-])OC[C@H]1O[C@@H](n2cnc3c(N)ncnc32)[C@H](O)[C@@H]1OP(=O)([O-])[O-])[C@@H](O)C(=O)NCCC(=O)NCCSC(=O)CCCC(=O)[O-]
- CO2 [carbon dioxide]: CHEBI:16526; formula CO2, charge 0; SMILES O=C=O
- NADH [NADH(2−)]: CHEBI:57945; formula C21H27N7O14P2, charge -2; SMILES NC(=O)C1=CN([C@@H]2O[C@H](COP(=O)([O-])OP(=O)([O-])OC[C@H]3O[C@@H](n4cnc5c(N)ncnc54)[C@H](O)[C@@H]3O)[C@@H](O)[C@H]2O)C=CC1
Reaction SMILES (left to right): O=C([O-])CCCC(=O)C(=O)[O-].NC(=O)C1=CC=C[N+]([C@@H]2O[C@H](COP(=O)([O-])OP(=O)([O-])OC[C@H]3O[C@@H](N4C=NC5=C4N=CN=C5N)[C@H](O)[C@@H]3O)[C@@H](O)[C@H]2O)=C1.CC(C)(COP(=O)([O-])OP(=O)([O-])OC[C@H]1O[C@@H](N2C=NC3=C2N=CN=C3N)[C@H](O)[C@@H]1OP(=O)([O-])[O-])[C@@H](O)C(=O)NCCC(=O)NCCS>>CC(C)(COP(=O)([O-])OP(=O)([O-])OC[C@H]1O[C@@H](N2C=NC3=C2N=CN=C3N)[C@H](O)[C@@H]1OP(=O)([O-])[O-])[C@@H](O)C(=O)NCCC(=O)NCCSC(=O)CCCC(=O)[O-].O=C=O.NC(=O)C1=CN([C@@H]2O[C@H](COP(=O)([O-])OP(=O)([O-])OC[C@H]3O[C@@H](N4C=NC5=C4N=CN=C5N)[C@H](O)[C@@H]3O)[C@@H](O)[C@H]2O)C=CC1
Status: approved, chemically balanced.
Cross-references: MetaCyc 2-KETO-ADIPATE-DEHYDROG-RXN; KEGG R01933
Comment: Multi-step reaction: RHEA:69576 and RHEA:86675 and RHEA:15045

Literature: PMID:29191460
